Candidate Homo sapiens genes, from OCR of the figure and alias matching: PIN1

Caption: 3 AA model for PIN1 polarization to the lobe region of PCs via a ROP signaling-based feed-forward mechanism.ROP2 in the lobing region is activated by extracellular auxin, and the activated ROP2-RIC4 pathway leads to inhibition of PIN1 internalization through RIC4-dependent cortical F-actin, causing PIN1 polarization to the lobing region. The PIN1-based export of auxin causes additional ROP2 activation to complete this feed-forward cycle. Recently published data implies a role for the activated ROP2-RIC4 pathway in the promotion of endosomal trafficking from Ara7-marked endosomes to recycling endosomes []. Ara7 is a Rab5 homolog and resides in an endosomal compartment from which many internalized proteins, including PIN1, are sorted for targeting to the vacuole or recycling to the PM.3 BA model for the regulatory function of the Cdc42-Par complex in the apical endocytic pathway.Recent data [] indicate that Cdc42 and the Par complex cooperate in regulating two distinct steps in the endocytosis of apical membrane components. Endocytosis from the plasma membrane is inhibited by the Cdc42–Par complex, which in turn promotes the progression of early endosomes (EE) to the multivesicular bodies/late endosomes (MVBs/LEs). Apical and basolateral proteins, including adherens junction (AJ) proteins, follow distinct endocytotic routes.
Paper: New Insights into Rho signaling from plant ROP/Rac GTPases. Christian Craddock, et al. Trends Cell Biol. ;22(9):492-501. PMC3432703, F3a
Pathway figure: New Insights into Rho signaling from plant ROP/Rac GTPases
